MNXR100270: Glucan hydrolysis by beta-1,4- and beta-1,3 glucosidase

Reaction: 4 D-glucose (MNXM1364061) = Beta-1,3/1,4-glucan (Barley, n=4, Glc beta1->3,4 Glc) (MNXM146529) + 3 H2O (WATER)
Not balanced or not checked.
Compounds:
- D-glucose (MNXM1364061; chebi:4167), C6H12O6, charge 0, SMILES OC[C@H]1OC(O)[C@H](O)[C@@H](O)[C@@H]1O
- Beta-1,3/1,4-glucan (Barley, n=4, Glc beta1->3,4 Glc) (MNXM146529; biggM:glucan4)
- H2O (WATER; mnx:WATER), H2O, charge 0, SMILES [H]O[H]

The same reaction in each source database:
- BiGG GLS (Glucan hydrolysis by beta-1,4- and beta-1,3 glucosidase): 4 D-Glucose = 3 H2O H2O + Beta-1,3/1,4-glucan (Barley, n=4, Glc beta1->3,4 Glc)
